Organism: Arabidopsis thaliana

Subunits:
Carbamoyl-phosphate synthase large chain, chloroplastic (CARB, UniProt Q42601), 2 copies, EC 6.3.5.5. Involved in arginine biosynthesis. Required for mesophyll development.
Carbamoyl-phosphate synthase small chain, chloroplastic (CARA, UniProt Q9LVW7), 2 copies, EC 6.3.5.5. Involved in arginine biosynthesis. Required for mesophyll development.

Reactions catalysed:
Hydrogen carbonate + Water + L-Glutamine + 2 Adenosine triphosphate => 2 Adenosine diphosphate + Phosphate + L-Glutamic acid + 2 Hydrogen Ion + Carbamoyl phosphate

Enzyme or complex: carbamoyl phosphate synthetase